# ASP4058
Type: synthetic organic

Targets:
- S1P1 receptor [S1PR1] (agonist, selective; pIC50 8.1; human; PMID 25347187)
- S1P3 receptor [S1PR3] (agonist; pEC50 6.0; human; PMID 25347187)
- S1P4 receptor [S1PR4] (agonist; pEC50 5.6; human; PMID 25347187)
- S1P5 receptor [S1PR5] (agonist, selective; pEC50 8.1; human; PMID 25347187)